MNXR158466: 21-Deoxycortisol, Hydrogen-Donor:Oxygen Oxidoreductase (21-Hydroxylating)

Reaction: H(+) (MNXM1) + 21-deoxycortisol (MNXM734569) + O2 (MNXM735438) + NADPH (MNXM738702) = NADP(+) (MNXM5) + cortisol (MNXM730404) + H2O (WATER)
Mass and charge balanced.

The same reaction in each source database:
- BiGG HMR_1990 (21-Deoxycortisol, Hydrogen-Donor:Oxygen Oxidoreductase (21-Hydroxylating)): H+ + Nicotinamide adenine dinucleotide phosphate - reduced + O2 O2 + 4-Pregnene-11Beta,17Alpha-Diol-3,20-Dione = H2O H2O + Nicotinamide adenine dinucleotide phosphate + Crtsl c
